Reaction: NADH (MNXM10) + H(+) (MNXM1) + Phellandral (MNXM74856) = (+)-thujan-3-ol (MNXM733875) + NAD(+) (MNXM8)
Mass and charge balanced.
Compounds:
- NADH (MNXM10; chebi:57945), C21H27N7O14P2, charge -2, SMILES NC(=O)C1=CN([C@@H]2O[C@H](COP(=O)([O-])OP(=O)([O-])OC[C@H]3O[C@@H](N4C=NC5=C4N=CN=C5N)[C@H](O)[C@@H]3O)[C@@H](O)[C@H]2O)C=CC1
- H(+) (MNXM1; mnx:PROTON), H, charge 1, SMILES [H+]
- Phellandral (MNXM74856; chebi:167401), C10H16O, charge 0, SMILES CC(C)C1CC=C(C=O)CC1
- (+)-thujan-3-ol (MNXM733875; metacycM:CPD-13995), C10H18O, charge 0, SMILES CC(C)[C@]12C[C@H](O)[C@@H](C)[C@@H]1C2
- NAD(+) (MNXM8; chebi:57540), C21H26N7O14P2, charge -1, SMILES NC(=O)C1=CC=C[N+]([C@@H]2O[C@H](COP(=O)([O-])OP(=O)([O-])OC[C@H]3O[C@@H](N4C=NC5=C4N=CN=C5N)[C@H](O)[C@@H]3O)[C@@H](O)[C@H]2O)=C1

The same reaction in each source database:
- ModelSEED: NAD + (+)-Thujan-3-ol = NADH + H+ + 4-isopropylcyclohexenecarbaldehyde

Names: alcohol dehydrogenase [NAD(P)+]; ALCOHOL-DEHYDROGENASE-NADP+-RXN.c.metaexp.CPD-12467_CPD-13995_NAD_NADH; alcohol dehydrogenase [NAD(P)]; alcohol:NAD(P)+ oxidoreductase; aldehyde reductase (NADPH/NADH); retinal reductase; alcohol dehydrogenase [NAD(P)(+)]
EC numbers: 1.1.1.71 (alcohol dehydrogenase [NAD(P)(+)])
Source identifiers: ModelSEED rxn35869
MetaNetX MNXR181205
